Reaction: Monogalactosyldiacylglycerol (1-(9Z,12Z,15Z)-octadecatrienoyl,2-(7Z,10Z)-hexadecadienoyl, 18:3(9Z,12Z,15Z)/16:2(7Z,10Z)) (MNXM146296) + an oxidized ferredoxin [iron-sulfur] cluster (MNXM178) + O2 (MNXM735438) + 4 NADPH (MNXM738702) = Monogalactosyldiacylglycerol (1-(9Z,12Z,15Z)-octadecatrienoyl,2-(7Z,10Z,13Z)-hexadecatrienoyl, 18:3(9Z,12Z,15Z)/16:3(7Z,10Z,13Z)) (MNXM146297) + a reduced ferredoxin [iron-sulfur] cluster (MNXM169) + 4 NADP(+) (MNXM5) + 2 H2O (WATER)
Not balanced or not checked.
Compounds:
- Monogalactosyldiacylglycerol (1-(9Z,12Z,15Z)-octadecatrienoyl,2-(7Z,10Z)-hexadecadienoyl, 18:3(9Z,12Z,15Z)/16:2(7Z,10Z)) (MNXM146296; biggM:mgdg1839Z12Z15Z1627Z10Z)
- an oxidized ferredoxin [iron-sulfur] cluster (MNXM178; metacycM:Oxidized-ferredoxins), Fe2S2*8, charge 2, SMILES [*][*][Fe+3]1([*][*])[S-2][Fe+3]([*][*])([*][*])[S-2]1
- O2 (MNXM735438; chebi:15379), O2, charge 0, SMILES O=O
- NADPH (MNXM738702; chebi:57783), C21H26N7O17P3, charge -4, SMILES NC(=O)C1=CN([C@@H]2O[C@H](COP(=O)([O-])OP(=O)([O-])OC[C@H]3O[C@@H](N4C=NC5=C4N=CN=C5N)[C@H](OP(=O)([O-])[O-])[C@@H]3O)[C@@H](O)[C@H]2O)C=CC1
- Monogalactosyldiacylglycerol (1-(9Z,12Z,15Z)-octadecatrienoyl,2-(7Z,10Z,13Z)-hexadecatrienoyl, 18:3(9Z,12Z,15Z)/16:3(7Z,10Z,13Z)) (MNXM146297; biggM:mgdg1839Z12Z15Z1637Z10Z13Z)
- a reduced ferredoxin [iron-sulfur] cluster (MNXM169; metacycM:Reduced-ferredoxins), Fe2S2*8, charge 1, SMILES [*][*][Fe+2]1([*][*])[S-2][Fe+3]([*][*])([*][*])[S-2]1
- NADP(+) (MNXM5; chebi:58349), C21H25N7O17P3, charge -3, SMILES NC(=O)C1=CC=C[N+]([C@@H]2O[C@H](COP(=O)([O-])OP(=O)([O-])OC[C@H]3O[C@@H](N4C=NC5=C4N=CN=C5N)[C@H](OP(=O)([O-])[O-])[C@@H]3O)[C@@H](O)[C@H]2O)=C1
- H2O (WATER; mnx:WATER), H2O, charge 0, SMILES [H]O[H]

The same reaction in each source database:
- BiGG: Reduced ferredoxin + 2 H2O H2O + Monogalactosyldiacylglycerol (1-(9Z,12Z,15Z)-octadecatrienoyl,2-(7Z,10Z,13Z)-hexadecatrienoyl, 18:3(9Z,12Z,15Z)/16:3(7Z,10Z,13Z)) + 4 Nicotinamide adenine dinucleotide phosphate = Oxidized ferredoxin + Monogalactosyldiacylglycerol (1-(9Z,12Z,15Z)-octadecatrienoyl,2-(7Z,10Z)-hexadecadienoyl, 18:3(9Z,12Z,15Z)/16:2(7Z,10Z)) + 4 Nicotinamide adenine dinucleotide phosphate - reduced + O2 O2
- ModelSEED: 4 NADPH + O2 + Oxidizedferredoxin + Monogalactosyldiacylglycerol (1-(9Z,12Z,15Z)-octadecatrienoyl,2-(7Z,10Z)-hexadecadienoyl, 18:3(9Z,12Z,15Z)/16:2(7Z,10Z)) = 2 H2O + 4 NADP + Reducedferredoxin + Monogalactosyldiacylglycerol (1-(9Z,12Z,15Z)-octadecatrienoyl,2-(7Z,10Z,13Z)-hexadecatrienoyl, 18:3(9Z,12Z,15Z)/16:3(7Z,10Z,13Z))

Names: Omega-3 desaturase (18:3(9Z,12Z,15Z)/16:3(7Z,10Z,13Z)) (MGDG); omega-3 desaturase (18:3(9Z,12Z,15Z)/16:3(7Z,10Z,13Z)) (MGDG); R_MGDGW3DS1839Z12Z15Z1637Z10Z13Z2

Source identifiers: BiGG MGDGW3DS1839Z12Z15Z1637Z10Z13Z2, ModelSEED rxn34984
MetaNetX MNXR101539
